Reactions recorded in ECMDB (Escherichia coli K-12 MG1655)

Deoxyadenosine + Phosphate => Adenine + Deoxyribose 1-phosphate (PW_R006069)
Deoxyinosine + Ammonium <= Water + Hydrogen ion + Deoxyadenosine (PW_R006068)
Hypoxanthine + Phosphoribosyl pyrophosphate => Inosinic acid + Pyrophosphate (PW_R006052)
Guanine + Phosphoribosyl pyrophosphate => Pyrophosphate + Guanosine monophosphate (PW_R006059)
Adenosine triphosphate + Water + PGP(14:0/14:0) => ADP + Hydrogen ion + Phosphate + PGP(14:0/14:0) (PMID 21988831)
Adenine + Phosphoribosyl pyrophosphate => Pyrophosphate + Adenosine monophosphate (PW_R006055)
2'-(5-Triphosphoribosyl)-3'-dephospho-CoA + [an apo citrate-lyase acyl-carrier protein] => Pyrophosphate + Hydrogen ion + [a holo citrate lyase acyl-carrier protein] (PW_R006061)
[a holo citrate lyase acyl-carrier protein] + Adenosine triphosphate + Acetic acid => Adenosine monophosphate + Pyrophosphate + an acetyl-[holo citrate lyase acyl-carrier protein] (PW_R006063)
Deoxyribose 5-phosphate => Acetaldehyde + D-Glyceraldehyde 3-phosphate (PW_R006072)
Pyruvic acid + a [pyruvate dehydrogenase E2 protein] N6-lipoyl-L-lysine + Hydrogen ion => a [pyruvate dehydrogenase E2 protein] N6-S-acetyldihydrolipoyl-L-lysine + Carbon dioxide (PW_R006082)
Zinc + Adenosine triphosphate + Water => ADP + Phosphate + Hydrogen ion (PW_RCT000182)
Adenosine triphosphate + Water + PGP(14:1(7Z)/14:1(7Z)) => ADP + Hydrogen ion + Phosphate + PGP(14:1(7Z)/14:1(7Z)) (PMID 21988831)
Diacetylchitobiose + HPr - phosphorylated => Diacetylchitobiose-6-phosphate + HPr (PW_RCT000184)
Thiosulfate + Adenosine triphosphate + Water => ADP + Phosphate + Hydrogen ion (PW_RCT000185)
a menaquinone + 4 Hydrogen ion + NADH => a menaquinol + NAD (PW_RCT000188)
a [2-oxoglutarate dehydrogenase E2 protein] N6-dihydrolipoyl-L-lysine + NAD => a [2-oxoglutarate dehydrogenase E2 protein] N6-lipoyl-L-lysine + NADH + Hydrogen ion (PW_R006142)
D-Lactic acid + 2 Hydrogen ion + an ubiquinol => Pyruvic acid + ubiquinone (PW_R006087)
L-Lactic acid + Ubiquinone-6 => Pyruvic acid + Ubiquinol-6 (PW_R006151)
D-Sedoheptulose 7-phosphate => D-Glycero-D-manno-heptose 7-phosphate (PW_R006111)
D-glycero-beta-D-manno-heptose 1-phosphate + Adenosine triphosphate + Hydrogen ion => ADP-D-Glycero-D-manno-heptose + Pyrophosphate (PW_R006114)
D-Glycero-D-manno-heptose 1,7-bisphosphate + Water => D-glycero-beta-D-manno-heptose 1-phosphate + Phosphate (PW_R006113)
Adenosine triphosphate + Water + PGP(16:0/16:0) => ADP + Hydrogen ion + Phosphate + PGP(16:0/16:0) (PMID 21988831)
ADP-D-Glycero-D-manno-heptose => ADP-L-glycero-beta-D-manno-heptose (PW_R006115)
2-O-(6-Phospho-alpha-D-mannosyl)-D-glycerate + Water => Mannose 6-phosphate + Glyceric acid (PW_R006116)
alpha,alpha-Trehalose 6-phosphate + Water => β-D-glucose 6-phosphate + Beta-D-Glucopyranuronic acid (PW_R006118)
Ribose + Adenosine triphosphate => D-Ribose-5-phosphate + ADP + Hydrogen ion (PW_R006131)
L-Ribulose + Adenosine triphosphate => L-ribulose 5-phosphate + ADP + Hydrogen ion (PW_R006133)
β-D-xylopyranose <=> L-Threo-2-pentulose (PW_R006134)
L-Threo-2-pentulose + Adenosine triphosphate => Xylulose 5-phosphate + ADP + Hydrogen ion (PW_R006135)
a [2-oxoglutarate dehydrogenase E2 protein] N6-lipoyl-L-lysine + Oxoglutaric acid + Hydrogen ion => a [2-oxoglutarate dehydrogenase E2 protein] N6-S-succinyldihydrolipoyl-L-lysine + Carbon dioxide (PW_R006140)
Adenosine triphosphate + Water + PGP(16:1(9Z)/16:1(9Z)) => ADP + Hydrogen ion + Phosphate + PGP(16:1(9Z)/16:1(9Z)) (PMID 21988831)
a [2-oxoglutarate dehydrogenase E2 protein] N6-S-succinyldihydrolipoyl-L-lysine + Succinyl-CoA => a [2-oxoglutarate dehydrogenase E2 protein] N6-dihydrolipoyl-L-lysine + Coenzyme A (PW_R006141)
a [phospholipid] olefinic fatty acid + S-adenosyl-L-methionine => a [phospholipid] cyclopropane fatty acid + S-Adenosylhomocysteine + Hydrogen ion (PW_R006143)
beta-D-Ribopyranose + Adenosine triphosphate + Water => ADP + Phosphate + Hydrogen ion (PW_RCT000194)
Carbon dioxide + Water => Hydrogen ion + Hydrogen carbonate (PW_R006122)
a [lipoyl-carrier protein] N6-octanoyl-L-lysine + 2 S-adenosyl-L-methionine + 2 a sulfurated [sulfur carrier]  + 2 Reduced ferredoxin => Protein N6-(lipoyl)lysine + 2 5'-Deoxyadenosine + 2 L-Methionine + 2 an unsulfurated [sulfur carrier] + 2 Oxidized ferredoxin (PW_R006138)
an acetyl-[acp] + a [lipoyl-carrier protein]-L-lysine => a [lipoyl-carrier protein] N6-octanoyl-L-lysine + Hydrogen ion + a holo-[acyl-carrier protein] (PW_R006136)
β-D-glucose 6-phosphate <=> D-tagatofuranose 6-phosphate (PW_R006102)
D-Sedoheptulose 7-phosphate + Adenosine triphosphate => Sedoheptulose 1,7-bisphosphate + ADP + Hydrogen ion (PW_R006120)
Adenosine triphosphate + Water + PGP(18:0/18:0) => ADP + Hydrogen ion + Phosphate + PGP(18:0/18:0) (PMID 21988831)
L-Threo-2-pentulose + Adenosine triphosphate => L-Xylulose 5-phosphate + ADP + Hydrogen ion (PW_R006125)
L-Xylulose 5-phosphate => L-ribulose 5-phosphate (PW_R006126)
L-ribulose 5-phosphate <=> Xylulose 5-phosphate (PW_R006127)
L-Cysteine => Hydrogen sulfide + Hydrogen ion + 2-aminoprop-2-enoate (PW_R006145)
Sedoheptulose 1,7-bisphosphate => D-Erythrose 4-phosphate + Glycerone phosphate (PW_R006121)
β-L-lyxopyranose <=> L-Threo-2-pentulose (PW_R006124)
Beta-D-Glucopyranuronic acid + Adenosine triphosphate => Glucose 6-phosphate + ADP + Hydrogen ion (PW_R006119)
D-tagatofuranose 6-phosphate + L-Glutamine <=> D-glucosamine 6-phosphate + L-Glutamate (PW_R006103)
Adenosine triphosphate + Water + PGP(18:1(11Z)/18:1(11Z)) => ADP + Hydrogen ion + Phosphate + PGP(18:1(11Z)/18:1(11Z)) (PMID 21988831)
Oxygen + 4 Hydrogen ion + Electron => 2 Water (PW_R006092)
Acetyl-CoA + Phosphate => Coenzyme A + Acetylphosphate (PW_R006095)
Acetylphosphate + ADP => Adenosine triphosphate + Acetic acid (PW_R006097)
Acetic acid + Adenosine triphosphate + Coenzyme A => Pyrophosphate + Adenosine monophosphate + Acetyl-CoA (PW_R006099)
UDP-Glucose + Mannose 6-phosphate => alpha,alpha-Trehalose 6-phosphate + Uridine 5'-diphosphate + Hydrogen ion (PW_R006093)
alpha,alpha-Trehalose 6-phosphate + Water => α,α-trehalose + Phosphate (PW_R006094)
α-D-glucose 1-phosphate + Thymidine 5'-triphosphate + Hydrogen ion => dTDP-D-Glucose + Pyrophosphate (PW_R006096)
Aminoacetone + Oxygen + Water => Hydrogen peroxide + Ammonium + Pyruvaldehyde (PW_R006139)
molybdenum cofactor + Cytidine triphosphate + Hydrogen ion => Molybdopterin cytosine dinucleotide + Pyrophosphate (PW_R006148)
Adenosine triphosphate + 2,3,2',3'-Tetrakis(3-hydroxytetradecanoyl)-D-glucosaminyl-1,6-beta-D-glucosamine 1-phosphate => ADP + Hydrogen ion + 2,3,2'3'-Tetrakis(beta-hydroxymyristoyl)-D-glucosaminyl-1,6-beta-D-glucosamine 1,4'-bisphosphate (PMID 21988831)
dTDP-4-dehydro-beta-L-rhamnose + NADPH + Hydrogen ion => dTDP-6-deoxy-L-mannose + NADP (PW_R006100)